Pathway figure: Oxidative stress and mTORC1-mediated Treg cell differentiation
Paper: Oxidative Stress and Treg and Th17 Dysfunction in Systemic Lupus Erythematosus. Ji Yang, et al. Oxid Med Cell Longev. 2016;2016:2526174. PMC4997077, F1
Automatic matches of the figure's words to Homo sapiens gene names (unchecked): AHR, IL6, FOXP3
Automatic matches of the figure's words to Mus musculus gene names (unchecked): Ahr, Il6, Foxp3

Caption: Oxidative stress and mTORC1-mediated Treg cell differentiation. TGF-β and IL-2 can induce CD4+Foxp3+ Treg cells expansion, and overproduction of IL-6 in SLE patients inhibits Foxp3 expression during Treg cell differentiation. Oxidative stress can promote increased production of leptin, nitric oxide, MHP, and enhanced Ca2+ flux in lupus T cells, which can result in overexpression of mTORC1, and then inhibit the development of CD4+CD25+Foxp3+ Treg cells. UV exposure-mediated increased production of FICZ can activate AHR signaling pathway and then inhibit Foxp3 expression in SLE. Rapamycin can inhibit mTORC1 in Tregs and then it promoted Treg cell expansion.
